Organism: Mus musculus

Receptors in cell-cell communication lists:
1. Igsf11 (Immunoglobulin superfamily member 11): listed by CellChatDB v2; VISTA signalling; cell-cell contact; KEGG: mmu04514
2. Selplg (P-selectin glycoprotein ligand 1): listed by ConnectomeDB2025; inferred from the human pair; PMID 31645726

Ligand: Vsir
Protein name: V-type immunoglobulin domain-containing suppressor of T-cell activation